Tcf25 (MGI:MGI:1914105)
Organism: Mus musculus
Type: Gene Ontology causal activity model

Other statements:
- Tcf25 (located in nucleus) [direct assay: PMID 12107429]